Pathway figure: Tumor suppression and promotion of the cGAS–STING signaling pathway
Paper: cGAS–STING, an important signaling pathway in diseases and their therapy. Qijie Li, et al. MedComm (2020). 2024 Apr;5(4). PMC10960729, F5
Possible Homo sapiens genes, matched automatically to the figure's text: BRCA2, CGAS, IFNR

Caption: Tumor suppression and promotion of the cGAS–STING signaling pathway. Tumor suppression: in tumor cells, the genomic DNA exposure caused by genomic instability, mutation or deletion of tumor suppressor genes, oxidative stress, and metabolic disorders, and the mitochondrial DNA leakage caused by radiotherapy, chemotherapy, and oxidative stress, can all activate the cGAS–STING signal in the cytoplasm. In addition, cGAS–STING signal can promote mitochondria‐mediated apoptosis and SASP‐induced cell senescence. More importantly, IFN‐I promotes the maturation of DCs by binding to receptors. Then, mature DCs that have engulfed tumor antigens contact CD8+ T cells and promote the generation of tumor antigen‐specific CTLs to eliminate tumor cells directly. In addition, the phagocytosis of tumor cell DNA by DCs and the transfer of cGAMP from tumor cells to DCs can both activate STING‐dependent antitumor immune response. Tumor promotion: carcinogen DMBA and chronic BRCA2 inactivation lead to genomic DNA fragmentation, triggering the activation of the cGAS–STING signal, which induces a chronic inflammatory response and eventually leads to tumorigenesis. Moreover, the low antigenicity of tumor cells induce tolerogenic immune response via the STING signaling pathway and promote tumor development. In addition, cGAMP enters astrocytes through the gap junction formed by CX43 to activate STING signaling pathway and induce the production of TNF‐α and IFN‐α, activating the NF‐κB and STAT1 signaling pathways in tumor cells to promote tumor cell metastasis. BRCA2, breast cancer susceptibility gene 2; CTL, cytotoxic T lymphocytes; CX43, connexin 43; DC, dendritic cell; DMBA, 7,12‐dimethylbenzene (a) anthracene; SASP, senescence‐associated secretory phenotype
